spinosad
Plutella xylostella, Comparative Toxicogenomics Database, MeSH C415329

Interactions in context:
- NACHRALPHA6 protein mutant form results in decreased susceptibility to spinosad (PMID 26855198)
